C-reactive protein and ERK pathway
Predictive Value of High-Sensitivity CRP Level on the No-Reflow Phenomenon in STEMI Patients. Xhevdet Krasniqi, et al. Cardiol Res Pract. 2025;2025(NA). PMC12263262, F1

C-reactive protein and ERK pathway. CRP: C-reactive protein, ERK: extracellular signal-regulated kinase, MEK: mitogen extracellular kinase, ROS: reactive oxygen species

Possible Homo sapiens genes, matched automatically to the figure's text: CRP, CSRP1, PPIAP10, GNAO1, GNAI1, GNAI2, GNAI3, GNAT1, GNAT2, GNAT3, GNAZ, GNAS, GNAL, GNAQ, GNA11, GNA14, GNA15, GNA12, GNA13, MAP2K7, MAP2K1, MAP2K2, MAPK1, MAPK3, CCDC51, ATP8A2
